Ortholog: putative S-methylcysteine transport system permease protein
KEGG ortholog K16962
Symbol: yxeN

[Pathways]
- ABC transporters (map02010)

[Functional classification]
- KEGG Orthology (KO) > Brite Hierarchies > Protein families: signaling and cellular processes > Transporters
- Transporters > ABC transporters, prokaryotic type > Phosphate and amino acid transporters > Putative S-methylcysteine transporter

[Genes in model organisms]
- Bacillus subtilis subsp. subtilis 168: yxeN

[Cross-references]
- COG: COG0765
- TC: 3.A.1.3

[References]
- Burguiere P et al. Three different systems participate in L-cystine uptake in Bacillus subtilis. J Bacteriol 186:4875-84 (2004) doi:10.1128/JB.186.15.4875-4884.2004
